lead chloride
Canis lupus familiaris, Comparative Toxicogenomics Database, MeSH C029891

Lead chloride results in increased secretion of protein:
- EDN1, EDN2 (PMID 15915659)
